# XRCC5 (X-ray repair cross complementing 5)

Organism: Homo sapiens
Source: CollecTRI2
Regulator class: other regulator or complex
Content: signed links from curated resources and from text mining of abstracts (ExTRI2); counts in brackets are statements of an increase or a decrease

Repressed targets (1):
- ETS1 (ETS proto-oncogene 1, transcription factor): TRRUST; PMID 19836356

Targets with no sign in the literature, given a positive sign by the database's default rules (4):
- TFRC (transferrin receptor): TFactS
- CD40 (CD40 molecule): TRRUST; PMID 17031478
- ERBB2 (erb-b2 receptor tyrosine kinase 2): TRRUST; PMID 22899247
- ALOX15 (arachidonate 15-lipoxygenase): HTRI; PMID 11196700
